Polypeptide chain elongation in Salmonella typhi

Class: Protein biosynthesis

Member: Elongation factor P, gene efp (STY4694), UniProt P64037
  Location: Cytoplasm
  Function: Involved in peptide bond synthesis. Alleviates ribosome stalling that occurs when 3 or more consecutive Pro residues or the sequence PPG is present in a protein, possibly by augmenting the peptidyl transferase activity of the ribosome. Modification of Lys-34 is required for alleviation.
  Evidence for the pathway: by sequence model
Member: Elongation factor protein EfpL, gene efpL (STY2447), UniProt P64047
  Location: Cytoplasm
  Function: Involved in peptide bond synthesis. Alleviates ribosome stalling at di-proline-containing sequences; in rare cases stalled nascent peptides lacking di-Pro can also be rescued.
  Evidence for the pathway: by sequence model
